Enzyme: catechol oxidase
EC 1.10.3.1
Class: Oxidoreductases > Acting on diphenols and related substances as donors > With oxygen as acceptor
Systematic name: 1,2-benzenediol:oxygen oxidoreductase
Also called: diphenol oxidase; o-diphenolase; polyphenol oxidase; pyrocatechol oxidase; dopa oxidase; catecholase; o-diphenol:oxygen oxidoreductase; o-diphenol oxidoreductase

## Reaction
* 2 catechol + O2 = 2 1,2-benzoquinone + 2 H2O

## Reactions in KEGG
* 4 Catechol + 3 Oxygen <=> 6 H2O + 2 Dibenzo[1,4]dioxin-2,3-dione (R00080)
* Oxygen + 2 L-Tyrosine <=> 2 3,4-Dihydroxy-L-phenylalanine (R00031)
* Oxygen + 2 3,4-Dihydroxy-L-phenylalanine <=> 2 Dopaquinone + 2 H2O (R00045)
* 3,4-Dihydroxy-L-phenylalanine + L-Tyrosine + Oxygen <=> Dopaquinone + 3,4-Dihydroxy-L-phenylalanine + H2O (R02078)
* Oxygen + 2 Catechol <=> 2 o-Benzoquinone + 2 H2O (R00058)

## Substrates
* catechol; O2

## Products
* 1,2-benzoquinone; H2O

## Pathways
* Tyrosine metabolism (map00350)
* Isoquinoline alkaloid biosynthesis (map00950)
* Metabolic pathways (map01100)
* Biosynthesis of secondary metabolites (map01110)

## Comment
* A type 3 copper protein that catalyses exclusively the oxidation of catechol (i.e., o-diphenol) to the corresponding o-quinone. The enzyme also acts on a variety of substituted catechols. It is different from tyrosinase, EC 1.14.18.1, which can catalyse both the monooxygenation of monophenols and the oxidation of catechols.

## Orthologs
* polyphenol oxidase (K00422)

## History
* EC 1.10.3.1 created 1961, deleted 1972, reinstated 1978

## References
* Brown FC and Ward DN. Preparation of a soluble mammalian tyrosinase. J Am Chem Soc 79:2647-2648 (1957)
* Dawson CR and Tarpley WB. The copper oxidases. In: Sumner JB, Myrback K (eds). The Enzymes. 1st ed. Vol. 2. New York: Academic Press; 1951. p. 454-498.
* Gregory RP and Bendall DS. The purification and some properties of the polyphenol oxidase from tea (Camellia sinensis L.). Biochem J 101:569-81 (1966) PMID:16742427
* MASON HS. Structures and functions of the phenolase complex. Nature 177:79-81 (1956) PMID:13288597
* Mayer AM and Harel E. Polyphenol oxidases in plants. Phytochemistry 18:193-215 (1979)
* Patil SS and Zucker M. Potato phenolases. Purification and properties. J Biol Chem 240:3938-43 (1965) PMID:5842066
* Pomerantz SH and Warner MC. 3,4-dihydroxy-L-phenylalanine as the tyrosinase cofactor. Occurrence in melanoma and binding constant. J Biol Chem 242:5308-14 (1967) PMID:4965136
* Robb DA. `Tyrosinase. In: Lontie R (ed). Copper Proteins and Copper Enzymes. Vol. 2. Boca Raton, FL: CRC Press; 1984. p. 207-240.
* Gerdemann C et al. The crystal structure of catechol oxidase: new insight into the function of type-3 copper proteins. Acc Chem Res 35:183-91 (2002) PMID:11900522
